Pathway: L-valine biosynthesis
Organism: Methanoregula boonei (strain DSM 21154 / JCM 14090 / 6A8)

Class: Amino-acid biosynthesis

Sub-pathway: L-valine from pyruvate
Step 2 of 4: Ketol-acid reductoisomerase (NADP(+)), gene ilvC (Mboo_0481), UniProt A7I5I8, EC 1.1.1.86
  (2R)-2,3-dihydroxy-3-methylbutanoate + NADP(+) = (2S)-2-acetolactate + NADPH + H(+) [RHEA:22068]
  (2R,3R)-2,3-dihydroxy-3-methylpentanoate + NADP(+) = (S)-2-ethyl-2-hydroxy-3-oxobutanoate + NADPH + H(+) [RHEA:13493]
  Cofactors: Mg(2+)
  Evidence for the pathway: by sequence model
Step 3 of 4: Dihydroxy-acid dehydratase, gene ilvD (Mboo_1203), UniProt A7I7L0, EC 4.2.1.9
  (2R)-2,3-dihydroxy-3-methylbutanoate => 3-methyl-2-oxobutanoate + H2O [RHEA:24809]
  (2R,3R)-2,3-dihydroxy-3-methylpentanoate => (S)-3-methyl-2-oxopentanoate + H2O [RHEA:27694]
  Cofactors: [2Fe-2S] cluster, Mg(2+)
  Function: Functions in the biosynthesis of branched-chain amino acids. Catalyzes the dehydration of (2R,3R)-2,3-dihydroxy-3-methylpentanoate (2,3-dihydroxy-3-methylvalerate) into 2-oxo-3-methylpentanoate (2-oxo-3-methylvalerate) and of (2R)-2,3-dihydroxy-3-methylbutanoate (2,3-dihydroxyisovalerate) into 2-oxo-3-methylbutanoate (2-oxoisovalerate), the penultimate precursor to L-isoleucine and L-valine, respectively.
  Evidence for the pathway: by sequence model
